Relations of Homo sapiens DIP2A in Comparative Toxicogenomics Database, through Pathway Commons
Pathway Commons computed the links between genes from records about chemicals. Many just mean that two genes share a chemical or a treatment in the cited papers.

DIP2A has its state changed by AQP7 [PMID 11972053, 32406909]; AQP9 [PMID 11972053, 19341753, 32406909]; AS3MT [PMID 28537708, 32406909]; CTSL [PMID 23968587, 32406909]; GSTO1 [PMID 16930657, 32406909]; PNP [PMID 12928150, 19248796, 32406909]; SLCO1B1 [PMID 16479312, 32406909].
DIP2A is affected by (-)-epigallocatechin 3-gallate [PMID 22079256]; Aflatoxin B2 alpha [PMID 30157460]; CGP 52608 [PMID 28238834]; N(alpha)-methyl-L-tryptophan [PMID 31054353]; Vincristine [PMID 23649840]; all-trans-retinoic acid [PMID 33167477]; arsenite(3-) [PMID 32406909]; caffeine [PMID 35688186]; cobalt dichloride [PMID 19376846]; cyclosporin A [PMID 25562108]; dicrotophos [PMID 28302478]; fulvestrant [PMID 31601247]; geldanamycin [PMID 26705709]; irinotecan [PMID 18927307]; lead(0) [PMID 19921347]; methyl methanesulfonate [PMID 23649840]; potassium chromate [PMID 22079256]; quercetin [PMID 21632981]; testosterone enanthate [PMID 17440010].
DIP2A is in a complex with G3BP1; RORA.